MNXR100832: TRANS-RXNBWI-115459.ce

Reaction: PMF [side 1] + (indol-3-yl)acetate [side 1] = PMF [side 2] + (indol-3-yl)acetate [side 2]
Mass and charge balanced. Transport between compartments.
Compounds:
- PMF (MNXM01; mnx:PMF), H, charge 1, SMILES [H+]
- (indol-3-yl)acetate (MNXM383; chebi:30854), C10H8NO2, charge -1, SMILES O=C([O-])CC1=CNC2=C1C=CC=C2

The same reaction in each source database:
- BiGG IND3ACt2r: H+ [extracellular] + Indole 3 acetate C10H8NO2 [extracellular] = H+ [cytosol] + Indole 3 acetate C10H8NO2 [cytosol]
- ModelSEED rxn10560 (TRANS-RXNBWI-115459.ce; indole-3-acetate transport via proton symport): H+ [inside] + Indoleacetate [inside] = H+ [outside] + Indoleacetate [outside]
- VMH IND3ACt2r: h [extracellular] + indole-3-acetate [extracellular] => h [cytosol] + indole-3-acetate [cytosol]
- VMH IND3ACt2rpp: h [periplasm] + indole-3-acetate [periplasm] => h [cytosol] + indole-3-acetate [cytosol]
